MNXR188193: tetrahydromethanopterin glutamate lyase (GTP)

Reaction: GDP + 5,6,7,8-tetrahydrosarcinapterin + H(+) + phosphate = GTP + 5,6,7,8-tetrahydromethanopterin + L-glutamate
Mass and charge balanced.

The same reaction in each source database:
- ModelSEED rxn10544 (tetrahydromethanopterin glutamate lyase (GTP); H4MPTGL(gtp)): L-Glutamate + GTP + H4MPT = Phosphate + GDP + H+ + tetrahydrosarcinapterin
